Race disparities in the contribution of miRNA isoforms and tRNA-derived fragments to triple-negative breast cancer
Race disparities in the contribution of miRNA isoforms and tRNA-derived fragments to triple-negative breast cancer. Aristeidis G. Telonis, et al. Cancer Res. ;78(5):1140-1154. PMC5935570, Figure 5

A: MRNA and protein levels of E-Cadherin (CDH1), a marker of metastatic potential show differential expression between the two races in TNBC. *: P<0.05; Mann-Whitney U test. B: DW tRFs and mRNAs participating in MAPK signaling. The shown correlations between tRFs and mRNAs are present only in Wh TNBC patients. Shown are tRNA loci (diamonds) that produce tRFs that are correlated with the mRNAs of the shown genes (circles) as well as PPIs among the protein products of these genes. PEBP1 is also known as RKIP and MAPK14 is known as P38. C: PPI network and DW associations of the corresponding mRNAs with isomiRs/tRFs of the Wnt/β-catenin signaling pathway as integrated from KEGG, Pickle and UniProt databases. The shown DW associations correspond to an absence of co-expression in one of the states. The edges connecting DW transcripts are colored by the state in which the transcripts are co-expressed. Gene nodes are sorted based on the cellular compartment of the encoded protein, from extracellular (left hand-side) to nuclear (right hand-side). The full list of how the Wnt/β-catenin pathway genes are DW with isomiRs and tRFs is included in .
